Organism: Escherichia coli (strain SMS-3-5 / SECEC)

Sub-pathway: CoA from (R)-pantothenate
Step 1 of 5: Pantothenate kinase, gene coaA (EcSMS35_4422), UniProt B1LNT0, EC 2.7.1.33
  (R)-pantothenate + ATP = (R)-4'-phosphopantothenate + ADP + H(+) [RHEA:16373]
  Location: Cytoplasm
  Evidence for the pathway: by sequence model
Step 4 of 5: Phosphopantetheine adenylyltransferase, gene coaD (EcSMS35_3969), UniProt B1LK71, EC 2.7.7.3
  (R)-4'-phosphopantetheine + ATP + H(+) = 3'-dephospho-CoA + diphosphate [RHEA:19801]
  Cofactors: Mg(2+)
  Location: Cytoplasm
  Evidence for the pathway: by sequence model

Pathway: coenzyme A biosynthesis (cofactor biosynthesis) in Escherichia coli (strain SMS-3-5 / SECEC).
